Mir467a-7 (MGI:MGI:3719577)
GO-CAM causal activity model. Organism: Mus musculus.

Annotated activities:
- Mir467a-7 acts causally upstream of or within cellular response to leukemia inhibitory factor [expression pattern: PMID 20439489]
- Mir467a-7 acts causally upstream of or within sensory perception of sound [expression pattern: PMID 23646144]
- Mir467a-7 acts causally upstream of or within positive regulation of cell growth [genetic interaction: PMID 21911408]
- Mir467a-7 acts causally upstream of or within long-term synaptic potentiation [expression pattern: PMID 25858512]
Other statements:
- Mir467a-7 (part of RISC complex) [direct assay: PMID 23185045]